MNXR154588: Uptake of allopurinol by the hepatocytes

Reaction: allopurinol (MNXM726418) [side 1] = allopurinol (MNXM726418) [side 2]
Mass and charge balanced. Transport between compartments.

The same reaction in each source database:
- BiGG ALLOPtepvb (Uptake of allopurinol by the hepatocytes): Allopurinol [cytosol] = Allopurinol [extracellular]
- BiGG EX_allop_e (Exchange reaction for allopurinol in intestinal lumen): Allopurinol [model boundary] = Allopurinol [extracellular]
- VMH ALLOPtepvb: allopurinol [extracellular] => allopurinol [cytosol]
